Organism: Homo sapiens

Regulation collected from pathway and interaction resources:
- RIPK3 (Receptor-interacting serine/threonine-protein kinase 3) acts on [this gene product] [PhosphoPoint, SPIKE; PMID 14743216, 17145710]
- Signalling regulators without a cited paper, each activates [this gene product]: MYB [Wang]
- MYC (Myc proto-oncogene protein) induces transcription of [this gene product] [DoRothEA-A, HTRI, HTRIdb, RegNetwork, TFactS, TRED, DoRothEA confidence A; PMID 12747840]

Intercellular roles and location: intracellular, receptor, transmembrane

Target: SLC25A3
Identifier: Q00325
Protein name: Solute carrier family 25 member 3